Text mining of the figure suggests these Homo sapiens genes: DKK1, SFRP4, LRP6, LRP5, PORCN

Caption: Activated canonical Wnt signaling pathway and the drug targeted components. (1) Signal transduction is activated upon binding of Wnt from outside the cell to Fzd and LRP 5/6 at the cell membrane. (2) Dvl and subsequently Axin, GSK3, CK1 are recruited to the cell membrane and thus inhibiting the formation of multiprotein destructive complex. (3) Accumulated cytoplasmic β-catenin is further translocated into nucleus. (4) Transcription of Wnt targeted genes is activated upon binding of nuclear β-catenin to TCF/LEF. (5) Wnt palmitoylation and secretion to outside of the cell is facilitated by PORCN in the endoplasmic reticulum (ER). (A) OMP54F28 and sFRP4 are antagonists for Wnt and Fzd interaction while DKK1 antagonizes Wnt/β-catenin signaling through binding to LRP 5/6. (B) LGK974, Wnt-C59, and ETC 159 are inhibitors for PORCN activities. (C) Curcumin acts as an inhibitor for nuclear translocation of cytoplasmic β-catenin. (D) PNU74654 functions as an inhibitor for interaction nuclear β-catenin with TCF/LEF.
Paper: Promising Druggable Target in Head and Neck Squamous Cell Carcinoma: Wnt Signaling. Amnani Aminuddin, et al. Front Pharmacol. 2016;7:244. PMC4982242, F2
Pathway figure: Activated canonical Wnt signaling pathway and the drug targeted components
